AMP biosynthesis via salvage pathway in Rippkaea orientalis (strain PCC 8801 / RF-1) (Cyanothece sp. (strain PCC 8801))

Class: Purine metabolism

Sub-pathway: AMP from adenine
Step 1 of 1: Adenine phosphoribosyltransferase, gene apt (PCC8801_4333), UniProt B7JVC2, EC 2.4.2.7
  AMP + diphosphate = 5-phospho-alpha-D-ribose 1-diphosphate + adenine [RHEA:16609]
  Location: Cytoplasm
  Evidence for the pathway: by sequence model
